L-methionine degradation I (to L-homocysteine)

Organisms with evidence: Rattus norvegicus, Saccharomyces cerevisiae
Source: MetaCyc

Identifier: METHIONINE-DEG1-PWY
Pathway class: L-methionine Degradation
Part of: superpathway of L-methionine salvage and degradation; superpathway of L-cysteine biosynthesis (mammalian)
Expected taxonomic range: Archaea; Bacteria; Eukaryota
References: PMID 15539209, 3309559

Summary:
In the degradation pathway shown here, L-methionine is first metabolized toS-adenosyl-L-methionine (SAM), a compound that mediates most biological methylations. In the second reaction, the S-methyl group is transferred to other acceptors in a transmethylation step. The product, S-adenosyl-L-homocysteine, is then hydrolyzed to L-homocysteine and adenosine.

L-homocysteine is a branch point. In rats and humans approximately half of the homocysteine formed is remethylated back to methionine via two salvage pathways, one involving methionine synthase (EC 2.1.1.13), and the other involving betaine-homocysteine S-methyltransferase (EC 2.1.1.5) (see methionine salvage from homocysteine).

The remainder of the homocysteine is degraded further. The first step is the condensation with serine to form L-cystathionine. cystathionine γ-lyase catalyzes cleavage of the C-γ-S bond of L-cystathionine, yielding L-cysteine, 2-oxobutanoate and ammonia in a transsulfuration reaction (see cysteine biosynthesis/homocysteine degradation) [PMID 3309559, 15539209].

Reactions in order:
1. ATP + L-methionine + H2O => S-adenosyl-L-methionine + phosphate + diphosphate (EC 2.5.1.6; S-ADENMETSYN-RXN)
   enzyme: methionine adenosyltransferase, gene not recorded; cofactors: Co2+, Mn2+, Mg2+; activated by ammonium, K+; inhibited by GTP, cycloleucine, diphosphate, phosphate, S-adenosyl-L-methionine, ADP, L-ethionine, CTP, triphosphate
   enzyme: methionine adenosyltransferase [Saccharomyces cerevisiae], encoded by sam2 (YDR502C)
   enzyme: methionine adenosyltransferase [Saccharomyces cerevisiae], encoded by sam1 (YLR180W); cofactors: Mg2+, K+; activated by S-adenosyl-L-methionine; inhibited by GTP (competitive), cycloleucine (competitive), diphosphate (competitive), triphosphate (competitive), S-adenosyl-L-methionine, (2S)-2-aminohex-4-ynoate (competitive), trifluoromethionine (competitive), (2S,4Z)-2-aminohex-4-enoate (competitive)
   enzyme: S-adenosylmethionine synthase [Homo sapiens], encoded by MAT2B (MSTP045) + MAT2A (P31153)
   enzyme: methionine adenosyltransferase [Helicobacter pylori], encoded by metK (HP_0197); cofactors: Mg2+
   enzyme: methionine adenosyltransferase [Rattus norvegicus], encoded by Mat1a (P13444); inhibited by diphosphate, S-adenosyl-L-methionine
   enzyme: S-adenosylmethionine synthetase [Homo sapiens], encoded by MAT1A (Q00266)
   enzyme: methionine adenosyltransferase [Arabidopsis thaliana], encoded by SAM1 (At1g02500)
   enzyme: methionine adenosyltransferase [Oryza sativa], encoded by SAMS2 (Os01g0323600)
   enzyme: methionine adenosyltransferase [Escherichia coli], encoded by metK (b2942); cofactors: K+, Mg2+; inhibited by diimidotriphosphate (competitive), adenylyl-imidodiphosphate (competitive), UO2+, phosphate (noncompetitive), diphosphate (noncompetitive), triphosphate (competitive), L-norleucine, S-adenosyl-L-methionine (competitive), 3-(sulfanylcarbamoyl)-L-alanine (competitive); located in cytosol
   enzyme: S-adenosylmethionine synthetase [Bacillus subtilis], encoded by metK (BSU30550); cofactors: Mg2+; activated by K+ (allosteric)
   enzyme: methionine adenosyltransferase [Catharanthus roseus], encoded by SAMS1; located in cytoplasm
2. S-adenosyl-L-methionine + a demethylated methyl donor => S-adenosyl-L-homocysteine + a methylated methyl donor + H+ (EC 2.1.1.-; RXN-7605)
   no enzyme is linked to this step in the database
3. S-adenosyl-L-homocysteine + H2O => L-homocysteine + adenosine (EC 3.13.2.1; ADENOSYLHOMOCYSTEINASE-RXN)
   enzyme: S-adenosylhomocysteine hydrolase, gene not recorded; inhibited by inosine, adenosine, p-hydroxymercuribenzoate (irreversible), N-ethylmaleimide (irreversible), L-homocysteine
   enzyme: S-adenosylhomocysteine hydrolase [Rattus norvegicus], encoded by Ahcy (P10760); inhibited by L-homocysteine (competitive)
   enzyme: adenosylhomocysteinase [Homo sapiens], encoded by AHCY (P23526)

Genes (12): sam2, sam1, MAT2B, MAT2A, metK, Mat1a, MAT1A, SAM1, SAMS2, SAMS1, Ahcy, AHCY
